Organism: Homo sapiens
Source: CollecTRI2
Regulator class: DNA-binding transcription factor
Content: signed links from curated resources and from text mining of abstracts (ExTRI2); counts in brackets are statements of an increase or a decrease

Activated targets (1):
- GAD2 (glutamate decarboxylase 2): ExTRI2; PMID 16968817

Targets with no sign in the literature, given a positive sign by the database's default rules (2):
- NEUROG1 (neurogenin 1): ExTRI2; PMID 17611227
- NEUROG2 (neurogenin 2): ExTRI2; PMID 17611227

Regulator: HELT (helt bHLH transcription factor)
